tetramycolyl-hexaarabinoside--tdm2--tdm3--tre---Mtb (cpd16995) in ModelSEED biochemistry

formula C367H702O41, charge 0, mass 5762.0

BiGG tmha4

Formed in:
- TRHL + trehalose-dimycolate--alpha-mycolate--methoxymycolate-tdm2 + trehalose-dimycolate--alpha-mycolate--ketomycolate-tdm3 <=> 2 H2O + tetramycolyl-hexaarabinoside--tdm2--tdm3--tre---Mtb (rxn13540)
Consumed in:
- tetramycolyl-hexaarabinoside--tdm2--tdm3--tre---Mtb <=> tetra-mycolyl-hexa-arabinose-compounds--all (rxn13546)